Biosynthesis of (+)-O-methylkolavelool in Herpetosiphon aurantiacus DSM 785

Organism: Herpetosiphon aurantiacus DSM 785 (NCBI taxon 316274)
Biosynthetic class: terpene
Locus: CP000875.1, positions 2702012-2705317
Annotation: completeness unknown, quality questionable.

Compounds
(+)-O-methylkolavelool: C21H36O, 304.2766 Da; SMILES C[C@H]1CC[C@]2([C@H]([C@]1(C)CCC(C)(C=C)OC)CCC=C2C)C; database ids pubchem:102335044

Genes, in cluster order
Haur_2145 (ABX04785.1; 521 aa, + strand): conserved hypothetical protein
Haur_2146 (ABX04786.1; 289 aa, + strand): hypothetical protein
Haur_2147 (ABX04787.1; 283 aa, + strand): Methyltransferase type 11. predicted role: biosynthetic, additional; domain order oMT

References: PMID 25694050